eye and pectoral fin development enabled by slc24a5 Drer, mab21ls Dre, tbx5a Dre, and try Dre
Organism: Danio rerio
Type: Gene Ontology causal activity model
Gene products: mab21l2, slc24a5, tbx5a, tyr

Activities:
1. activity of slc24a5 [PMID 33416493]
   is causally upstream of or within eye pigmentation [PMID 33416493]

2. activity of tyr [PMID 33416493]
   is causally upstream of or within eye pigmentation [PMID 33416493]

3. activity of mab21l2 [PMID 33416493]
   is causally upstream of or within camera-type eye development [PMID 33416493]

4. activity of tbx5a [PMID 33416493]
   is causally upstream of or within pectoral fin development [PMID 33416493]